Bioinformatics approach reveals the critical role of the NOD-like receptor signaling pathway in COVID-19-associated multiple sclerosis syndrome
Bioinformatics approach reveals the critical role of the NOD-like receptor signaling pathway in COVID-19-associated multiple sclerosis syndrome. Dong Qiu, et al. J Neural Transm (Vienna). 2022 Jun 1 ;129(8):1031-1038. PMC9156618, F1

Functional protein–protein association networks of (A) COVID-19 and (B) MS-related genes were analysed by STRING. Genes associated with the two disease entities (disease id: C000657245, version 5, N.PMIDs ≥ 7; MS, disease id: C0026769, Gene-Disease Association Score ≥ 0.3) were retrieved from DisGeNET, acknowledge platform for disease genomics. Only highly confident interactions derived from “Experiments”, “Databases”, “Co-expression” and “Co-occurrence” with the minimum required interaction score of 0.900 were shown. The Markov cluster (MLC) algorithm with an inflation parameter of 3 was used for network clustering
